SynGO synapse annotation of Bcl2l1
GO-CAM causal activity model. Organism: Rattus norvegicus.
Rationale: Figure 8: Bcl-xL mutant that disrupts Drp1 interaction was overexpressed in hippocampal neuronal cultures, which reduced endocytosis efficacy as compared to control in synaptopHluorin assays. "In support of a role for calcium-dependent processes, we find that inhibition of calmodulin by pharmacological or genetic means prevents Bcl-xL and Drp1 translocation to synaptic vesicles during stimulation and prevents normal vesicle pool recovery. In this form of clathrin-dependent endocytosis, we find that Bcl-xL and Drp1 act downstream of calcium influx/calmodulin." "Interaction of Bcl-xL with Drp1 is necessary for normal vesicle retrieval; a mutation in the Bcl-xL BH2 domain decreases interaction with Drp1 and inhibits Bcl-xL-induced increase in endocytosis rate.". Experimental description: M&M: "Primary rat hippocampal neurons were prepared as described previously..."
Gene products: Bcl2l1

Annotated activities:
1. activity of Bcl2l1 [cell-based assay, green fluorescent protein reporter gene assay, over expression analysis: PMID 23792689]
   part of: regulation of synaptic vesicle endocytosis (occurs in hippocampal formation) [PMID 23792689]